One subsystem of OptFlux repository model iFF708, a genome-scale metabolic model of an organism that the file does not name: 9 reactions.

1. Porphobilinogen synthase
   2 5-aminolevulinate -> porphobilinogen  (cytosol)

2. Porphobilinogen deaminase
   4 porphobilinogen -> hydroxymethylbilane + 4 NH3  (cytosol)

3. Uroporphyrinogen-III synthase
   hydroxymethylbilane -> uroporphyrinogen III  (cytosol)

4. Uroporphyrinogen-III C-methyltransferase
   S-adenosyl-L-methionine + uroporphyrinogen III -> S-adenosyl-L-homocysteine + sirohydrochlorin  (cytosol)

5. Uroporphyrinogen decarboxylase
   uroporphyrinogen III -> coproporphyrinogen + 4 CO2  (cytosol)

6. Coproporphyrinogen III oxidase
   coproporphyrinogen + oxygen -> protoporphyrinogen + 2 CO2  (cytosol)

7. 5-aminolevulinate synthase, mitochondrial
   glycine + succinyl-CoA -> CoA + 5-aminolevulinate + CO2  (mitochondria)

8. Protoporphyrinogen oxidase
   protoporphyrinogen [mitochondria] + oxygen [cytosol] -> protoporphyrin [mitochondria]

9. Ferrochelatase, mitochondrial
   protoporphyrin -> heme  (mitochondria)

Subsystem: Porphyrin metabolism